Elevated CD4+ T Cell Glucose Metabolism in HIV+ Women with Diabetes Mellitus
Elevated CD4+ T Cell Glucose Metabolism in HIV+ Women with Diabetes Mellitus. Tiffany R Butterfield, et al. AIDS. ;36(10):1327-1336. PMC9329261, F2

CD4+ T cell expression of glucose metabolism genes. Relative gene expression of 82 genes encoding enzymes and isozymes in glucose metabolism pathways assessed by Fluidigm HD Biomark RT-PCR of RNA extracted from CD4+ T cells purified by magnetic bead negative selection. (A) Heatmaps depicting the relative expression of metabolic pathway gene sets as listed in . (B) CD4+ T cell glucose metabolism pathways highlighting enzymes encoded by genes with increased relative expression in HIV+ women with DM compared to controls. (C) Gene encoding enzymes with elevated relative expression in HIV+ women with DM compared to controls. Fold-change in gene expression calculated using 2−ΔΔCt with RPL30 as reference gene and HIV+DM− as reference samples. Genes with 95% C.I. >1 or 95% C.I. <1 were assessed for differences between groups. Fold change was compared between groups using one-way ANOVA with Tukey post-hoc test for multiple comparison. A p < 0.05 was considered significant. HIV+DM+ women, n = 5; HIV+DMTx+ women, n = 10; HIV+DM− women, n = 6. Created with BioRender.com

Candidate Homo sapiens genes, from OCR of the figure and alias matching: HK3, PDK2, PDHA1, IDH1, MDH1B
